L-methionine biosynthesis via de novo pathway in Coxiella burnetii (strain CbuG_Q212) (Coxiella burnetii (strain Q212))

Class: Amino-acid biosynthesis

Sub-pathway: L-methionine from L-homocysteine (MetE route)
Step 1 of 1: 5-methyltetrahydropteroyltriglutamate--homocysteine methyltransferase, gene metE (CbuG_2053), UniProt B6J3R8, EC 2.1.1.14
  5-methyltetrahydropteroyltri-L-glutamate + L-homocysteine = tetrahydropteroyltri-L-glutamate + L-methionine [RHEA:21196]
  Cofactors: Zn(2+)
  Evidence for the pathway: by sequence model
